Expanding the drug discovery space with predicted metabolite–target interactions
Expanding the drug discovery space with predicted metabolite–target interactions. Andrea Nuzzo, et al. Commun Biol. 2021;4:288. PMC7935942, F5

a Butyrate, b Nicotinic acid, c Alpha-CEHC and d Oleanolic acid. Metabolites were administered at different concentrations, here ranked from higher to lower (concentrations in Supplementary Data ). Readouts graph show the differential abundance vs baseline for the B and T cell system (BT), arterial smooth muscle cells (CASM3C) and wound healing (HDF3CGF) (full results for all 11 metabolites are shown in Supplementary Fig. ). Knowledge-based graphs on the right represent possible pathway connections between the proposed targets for each metabolite and the most significant biomarker readouts. Interactions are color-coded for positive (green), negative (red) and unknown (gray) modulation.

Text mining of the figure suggests these Homo sapiens genes: CAT, IL17A, TIMP2, PLCB3, GPBAR1, PTPN7
Text mining of the figure suggests these Mus musculus genes: Saa, Cat, Saa1, Il17a, Timp2, Das, ac, Plcb3, Gpbar1, Ptpn7, Myc
